Gene list: SOZZANI_10MMDEX-TREATMENT_UP
Species: Arabidopsis thaliana
Database: PlantGSEA
Description: Genes induced by 10 ?M Dex treatment (Table S12 PubmedID:20596025)

The development of multicellular organisms relies on the coordinated control of cell divisions leading to proper patterning and growth. The molecular mechanisms underlying pattern formation, particularly the regulation of formative cell divisions, remain poorly understood. In Arabidopsis, formative divisions generating the root ground tissue are controlled by SHORTROOT (SHR) and SCARECROW (SCR). Here we show, using cell-type-specific transcriptional effects of SHR and SCR combined with data from chromatin immunoprecipitation-based microarray experiments, that SHR regulates the spatiotemporal activation of specific genes involved in cell division. Coincident with the onset of a specific formative division, SHR and SCR directly activate a D-type cyclin; furthermore, altering the expression of this cyclin resulted in formative division defects. Our results indicate that proper pattern formation is achieved through transcriptional regulation of specific cell-cycle genes in a cell-type- and developmental-stage-specific context. Taken together, we provide evidence for a direct link between developmental regulators, specific components of the cell-cycle machinery and organ patterning.
Authors: Liming Lai and Xijin Ge
Collection: Literature

Genes (16):
EXT3, CYP83A1, NAS1, RNS1, UCC3, JAL22, NAS2, AT5G03545, AT3G54580, MAM1, AT5G37990, AT2G16005, AT2G18370, IMS2, BCAT4, EARLI1
